Pathway: fatty acid biosynthesis
Organism: Staphylococcus aureus (strain USA300)

Class: Lipid metabolism

Member: Acyl carrier protein, gene acpP (SAUSA300_1125), UniProt Q2FHK6
  Location: Cytoplasm
  Function: Carrier of the growing fatty acid chain in fatty acid biosynthesis.
  Evidence for the pathway: by sequence model
Member: Beta-ketoacyl-[acyl-carrier-protein] synthase III, gene fabH (SAUSA300_0885), UniProt Q2FI93, EC 2.3.1.180
  malonyl-[ACP] + acetyl-CoA + H(+) = 3-oxobutanoyl-[ACP] + CO2 + CoA [RHEA:12080]
  Location: Cytoplasm
  Evidence for the pathway: by sequence model
